One subsystem of iEcE24377_1341, a genome-scale metabolic model of Escherichia coli O139:H28 str. E24377A: 52 reactions and 14 genes.

reaction | equation | compartment | EC | gene rule | PMID
Acyl-CoA dehydrogenase (butanoyl-CoA) | Butanoyl-CoA + FAD <-> Crotonoyl-CoA + FADH2 | cytosol | 1.3.99.3, 1.3.8.1, 1.3.99.-, 1.3.3.6, 1.3.8.7 | fadE [EcE24377A_0253] | -
3-hydroxyacyl-CoA dehydratase (3-hydroxybutanoyl-CoA) | (S)-3-Hydroxybutanoyl-CoA <-> Crotonoyl-CoA + H2O | cytosol | 4.2.1.150, 4.2.1.17, 4.2.1.55 | fadB [EcE24377A_4365] or fadJ [EcE24377A_2637] | -
Acyl-CoA dehydrogenase (hexanoyl-CoA) | FAD + Hexanoyl-CoA (n-C6:0CoA) <-> FADH2 + Trans-Hex-2-enoyl-CoA | cytosol | 1.3.99.3 | fadE [EcE24377A_0253] | -
3-hydroxyacyl-CoA dehydratase (3-hydroxyhexanoyl-CoA) | (S)-3-Hydroxyhexanoyl-CoA <-> H2O + Trans-Hex-2-enoyl-CoA | cytosol | 4.2.1.17, 4.2.1.74 | fadB [EcE24377A_4365] or fadJ [EcE24377A_2637] | -
Acyl-CoA dehydrogenase (octanoyl-CoA) | FAD + Octanoyl-CoA (n-C8:0CoA) <-> FADH2 + Trans-Oct-2-enoyl-CoA | cytosol | 1.3.99.3, 1.3.99.-, 1.3.3.6, 1.3.8.8, 1.3.8.7 | fadE [EcE24377A_0253] | -
3-hydroxyacyl-CoA dehydratase (3-hydroxyoctanoyl-CoA) | (S)-3-Hydroxyoctanoyl-CoA <-> H2O + Trans-Oct-2-enoyl-CoA | cytosol | 4.2.1.17, 4.2.1.74 | fadB [EcE24377A_4365] or fadJ [EcE24377A_2637] | -
Acyl-CoA dehydrogenase (decanoyl-CoA) | Decanoyl-CoA (n-C10:0CoA) + FAD <-> Trans-Dec-2-enoyl-CoA + FADH2 | cytosol | 1.3.99.3 | fadE [EcE24377A_0253] | -
3-hydroxyacyl-CoA dehydratase (3-hydroxydecanoyl-CoA) | (S)-3-Hydroxydecanoyl-CoA <-> Trans-Dec-2-enoyl-CoA + H2O | cytosol | 4.2.1.17, 4.2.1.74 | fadB [EcE24377A_4365] or fadJ [EcE24377A_2637] | -
Acyl-CoA dehydrogenase (dodecanoyl-CoA) | Dodecanoyl-CoA (n-C12:0CoA) + FAD <-> Trans-Dodec-2-enoyl-CoA + FADH2 | cytosol | 1.3.99.3, 1.3.99.-, 1.3.3.6, 1.3.8.8, 1.3.8.7 | fadE [EcE24377A_0253] | -
3-hydroxyacyl-CoA dehydratase (3-hydroxydodecanoyl-CoA) | (S)-3-Hydroxydodecanoyl-CoA <-> Trans-Dodec-2-enoyl-CoA + H2O | cytosol | 4.2.1.17, 4.2.1.74 | fadB [EcE24377A_4365] or fadJ [EcE24377A_2637] | -
Acyl-CoA dehydrogenase (tetradecanoyl-CoA) | FAD + Tetradecanoyl-CoA (n-C14:0CoA) <-> FADH2 + Trans-Tetradec-2-enoyl-CoA | cytosol | 1.3.99.3, 1.3.8.9, 1.3.99.-, 1.3.3.6, 1.3.8.8, 1.3.8.7 | fadE [EcE24377A_0253] | -
3-cis-2-trans-enoyl-CoA isomerase | Tetradecenoyl-CoA (n-C14:1CoA) <-> Trans-Tetradec-2-enoyl-CoA | cytosol | 5.3.3.8 | fadB [EcE24377A_4365] | -
3-hydroxyacyl-CoA dehydratase (3-hydroxytetradecanoyl-CoA) | (S)-3-Hydroxytetradecanoyl-CoA <-> H2O + Trans-Tetradec-2-enoyl-CoA | cytosol | 4.2.1.17, 4.2.1.74 | fadB [EcE24377A_4365] or fadJ [EcE24377A_2637] | -
Acyl-CoA dehydrogenase (octadecanoyl-CoA) | FAD + Stearoyl-CoA (n-C18:0CoA) <-> FADH2 + Trans-Octadec-2-enoyl-CoA | cytosol | - | fadE [EcE24377A_0253] | -
3-cis-2-trans-enoyl-CoA isomerase | Octadecenoyl-CoA (n-C18:1CoA) <-> Trans-Octadec-2-enoyl-CoA | cytosol | 5.3.3.8 | fadB [EcE24377A_4365] | -
3-hydroxyacyl-CoA dehydratase (3-hydroxyoctadecanoyl-CoA) | (S)-3-Hydroxyoctadecanoyl-CoA <-> H2O + Trans-Octadec-2-enoyl-CoA | cytosol | 4.2.1.134, 4.2.1.17 | fadB [EcE24377A_4365] or fadJ [EcE24377A_2637] | -
3-cis-2-trans-enoyl-CoA isomerase | Hexadecenoyl-CoA (n-C16:1CoA) <-> Trans-Hexadec-2-enoyl-CoA | cytosol | 5.3.3.8 | fadB [EcE24377A_4365] | -
Acyl-CoA dehydrogenase (hexadecanoyl-CoA) | FAD + Palmitoyl-CoA (n-C16:0CoA) <-> FADH2 + Trans-Hexadec-2-enoyl-CoA | cytosol | 1.3.99.3, 1.3.8.9, 1.3.99.-, 1.3.3.6, 1.3.8.8, 1.3.8.7 | fadE [EcE24377A_0253] | -
3-hydroxyacyl-CoA dehydratase (3-hydroxyhexadecanoyl-CoA) | (S)-3-Hydroxyhexadecanoyl-CoA <-> H2O + Trans-Hexadec-2-enoyl-CoA | cytosol | 4.2.1.17, 4.2.1.74 | fadB [EcE24377A_4365] or fadJ [EcE24377A_2637] | -
3-cis-2-trans-enoyl-CoA isomerase | Octadecenoyl-CoA (n-C18:1CoA) -> Trans-Octadec-2-enoyl-CoA | cytosol | 5.3.3.8 | fadB [EcE24377A_4365] | -
3-cis-2-trans-enoyl-CoA isomerase | Hexadecenoyl-CoA (n-C16:1CoA) -> Trans-Hexadec-2-enoyl-CoA | cytosol | 5.3.3.8 | fadB [EcE24377A_4365] | -
3-cis-2-trans-enoyl-CoA isomerase | Tetradecenoyl-CoA (n-C14:1CoA) -> Trans-Tetradec-2-enoyl-CoA | cytosol | 5.3.3.8 | fadB [EcE24377A_4365] | -
Acetyl-CoA C-acetyltransferase | 2 Acetyl-CoA <-> Acetoacetyl-CoA + CoA | cytosol | 2.3.1.9 | fadI [EcE24377A_2638] or fadA [EcE24377A_4364] | -
3-hydroxyacyl-CoA dehydrogenase (acetoacetyl-CoA) | Acetoacetyl-CoA + H+ + NADH <-> (S)-3-Hydroxybutanoyl-CoA + NAD+ | cytosol | 1.1.1.35 | fadB [EcE24377A_4365] or fadJ [EcE24377A_2637] | -
3-hydroxyacyl-CoA dehydrogenase (acetoacetyl-CoA) | (S)-3-Hydroxybutanoyl-CoA + NAD+ -> Acetoacetyl-CoA + H+ + NADH | cytosol | 1.1.1.35 | fadB [EcE24377A_4365] or fadJ [EcE24377A_2637] | -
Acetyl-CoA C-acyltransferase (butanoyl-CoA) (r) | Acetyl-CoA + Butanoyl-CoA <-> 3-Oxohexanoyl-CoA + CoA | cytosol | 2.3.1.9, 2.3.1.16 | fadI [EcE24377A_2638] or fadA [EcE24377A_4364] | -
3-hydroxyacyl-CoA dehydrogenase (3-oxohexanoyl-CoA) | 3-Oxohexanoyl-CoA + H+ + NADH <-> (S)-3-Hydroxyhexanoyl-CoA + NAD+ | cytosol | 1.1.1.35, 1.1.1.211 | fadB [EcE24377A_4365] or fadJ [EcE24377A_2637] | -
3-hydroxyacyl-CoA dehydrogenase (3-oxohexanoyl-CoA) | (S)-3-Hydroxyhexanoyl-CoA + NAD+ -> 3-Oxohexanoyl-CoA + H+ + NADH | cytosol | 1.1.1.35, 1.1.1.211 | fadB [EcE24377A_4365] or fadJ [EcE24377A_2637] | -
Acetyl-CoA C-acyltransferase (hexanoyl-CoA) (r) | Acetyl-CoA + Hexanoyl-CoA (n-C6:0CoA) <-> 3-Oxooctanoyl-CoA + CoA | cytosol | 2.3.1.9 | fadI [EcE24377A_2638] or fadA [EcE24377A_4364] | -
3-hydroxyacyl-CoA dehydrogenase (3-oxooctanoyl-CoA) | 3-Oxooctanoyl-CoA + H+ + NADH <-> (S)-3-Hydroxyoctanoyl-CoA + NAD+ | cytosol | 1.1.1.35, 1.1.1.211 | fadB [EcE24377A_4365] or fadJ [EcE24377A_2637] | -
3-hydroxyacyl-CoA dehydrogenase (3-oxooctanoyl-CoA) | (S)-3-Hydroxyoctanoyl-CoA + NAD+ -> 3-Oxooctanoyl-CoA + H+ + NADH | cytosol | 1.1.1.35, 1.1.1.211 | fadJ [EcE24377A_2637] or fadB [EcE24377A_4365] | -
Acetyl-CoA C-acyltransferase (octanoyl-CoA) (r) | Acetyl-CoA + Octanoyl-CoA (n-C8:0CoA) <-> 3-Oxodecanoyl-CoA + CoA | cytosol | 2.3.1.9, 2.3.1.16 | fadI [EcE24377A_2638] or fadA [EcE24377A_4364] | -
3-hydroxyacyl-CoA dehydrogenase (3-oxodecanoyl-CoA) | 3-Oxodecanoyl-CoA + H+ + NADH <-> (S)-3-Hydroxydecanoyl-CoA + NAD+ | cytosol | 1.1.1.35, 1.1.1.211 | fadB [EcE24377A_4365] or fadJ [EcE24377A_2637] | -
3-hydroxyacyl-CoA dehydrogenase (3-oxodecanoyl-CoA) | (S)-3-Hydroxydecanoyl-CoA + NAD+ -> 3-Oxodecanoyl-CoA + H+ + NADH | cytosol | 1.1.1.35, 1.1.1.211 | fadB [EcE24377A_4365] or fadJ [EcE24377A_2637] | -
Acetyl-CoA C-acyltransferase (decanoyl-CoA) (r) | Acetyl-CoA + Decanoyl-CoA (n-C10:0CoA) <-> 3-Oxododecanoyl-CoA + CoA | cytosol | 2.3.1.9 | fadI [EcE24377A_2638] or fadA [EcE24377A_4364] | -
3-hydroxyacyl-CoA dehydrogenase (3-oxododecanoyl-CoA) | 3-Oxododecanoyl-CoA + H+ + NADH <-> (S)-3-Hydroxydodecanoyl-CoA + NAD+ | cytosol | 1.1.1.35, 1.1.1.211 | fadB [EcE24377A_4365] or fadJ [EcE24377A_2637] | -
3-hydroxyacyl-CoA dehydrogenase (3-oxododecanoyl-CoA) | (S)-3-Hydroxydodecanoyl-CoA + NAD+ -> 3-Oxododecanoyl-CoA + H+ + NADH | cytosol | 1.1.1.35, 1.1.1.211 | fadB [EcE24377A_4365] or fadJ [EcE24377A_2637] | -
Acetyl-CoA C-acyltransferase (dodecanoyl-CoA) (r) | Acetyl-CoA + Dodecanoyl-CoA (n-C12:0CoA) <-> 3-Oxotetradecanoyl-CoA + CoA | cytosol | 2.3.1.9, 2.3.1.16 | fadI [EcE24377A_2638] or fadA [EcE24377A_4364] | -
3-hydroxyacyl-CoA dehydrogenase (3-oxotetradecanoyl-CoA) | 3-Oxotetradecanoyl-CoA + H+ + NADH <-> (S)-3-Hydroxytetradecanoyl-CoA + NAD+ | cytosol | 1.1.1.35, 1.1.1.211 | fadB [EcE24377A_4365] or fadJ [EcE24377A_2637] | -
3-hydroxyacyl-CoA dehydrogenase (3-oxotetradecanoyl-CoA) | (S)-3-Hydroxytetradecanoyl-CoA + NAD+ -> 3-Oxotetradecanoyl-CoA + H+ + NADH | cytosol | 1.1.1.35, 1.1.1.211 | fadB [EcE24377A_4365] or fadJ [EcE24377A_2637] | -
Acetyl-CoA C-acyltransferase (tetradecanoyl-CoA) (r) | Acetyl-CoA + Tetradecanoyl-CoA (n-C14:0CoA) <-> 3-Oxohexadecanoyl-CoA + CoA | cytosol | 2.3.1.9, 2.3.1.16, 2.3.1.155 | fadI [EcE24377A_2638] or fadA [EcE24377A_4364] | -
3-hydroxyacyl-CoA dehydrogenase (3-oxohexadecanoyl-CoA) | 3-Oxohexadecanoyl-CoA + H+ + NADH <-> (S)-3-Hydroxyhexadecanoyl-CoA + NAD+ | cytosol | 1.1.1.35, 1.1.1.211 | fadB [EcE24377A_4365] or fadJ [EcE24377A_2637] | -
3-hydroxyacyl-CoA dehydrogenase (3-oxohexadecanoyl-CoA) | (S)-3-Hydroxyhexadecanoyl-CoA + NAD+ -> 3-Oxohexadecanoyl-CoA + H+ + NADH | cytosol | 1.1.1.35, 1.1.1.211 | fadB [EcE24377A_4365] or fadJ [EcE24377A_2637] | -
Acetyl-CoA acyltransferase (hexadecanoyl-CoA), (r) | 3-Oxooctadecanoyl-CoA + CoA <-> Acetyl-CoA + Palmitoyl-CoA (n-C16:0CoA) | cytosol | - | fadI [EcE24377A_2638] or fadA [EcE24377A_4364] | -
Acetyl-CoA carboxylase | Acetyl-CoA + ATP + Bicarbonate -> ADP + H+ + Malonyl CoA + Phosphate | cytosol | 6.4.1.2 | accA [EcE24377A_0189] and accD [EcE24377A_2610] and accB [EcE24377A_3739] and accC [EcE24377A_3740] | -
Malonyl-CoA-ACP transacylase | Acyl carrier protein + Malonyl CoA <-> CoA + Malonyl-[acyl-carrier protein] | cytosol | 2.3.1.85, 2.3.1.86, 2.3.1.0, 2.3.1.39, 2.3.1.- | acpP [EcE24377A_1215] and fabD [EcE24377A_1213] | -
Beta-ketoacyl-ACP synthase | Acetyl-ACP + H+ + Malonyl-[acyl-carrier protein] -> Acyl carrier protein + Acetoacetyl-ACP + CO2 | cytosol | 2.3.1.180, 2.3.1.85, 2.3.1.86, 2.3.1.179, 2.3.1.-, 2.3.1.41 | fabB [EcE24377A_2618] or fabF [EcE24377A_1216] | -
Acetyl-CoA ACP transacylase | Acyl carrier protein + Acetyl-CoA <-> Acetyl-ACP + CoA | cytosol | 2.3.1.180, 2.3.1.85, 2.3.1.86, 2.3.1.179, 2.3.1.-, 2.3.1.38, 2.3.1.41 | acpP [EcE24377A_1215] and fabH [EcE24377A_1212] | -
Beta-ketoacyl-ACP synthase (2) | Acetyl-CoA + H+ + Malonyl-[acyl-carrier protein] -> Acetoacetyl-ACP + CO2 + CoA | cytosol | 2.3.1.180 | fabH [EcE24377A_1212] | -
Malonyl-ACP decarboxylase | H+ + Malonyl-[acyl-carrier protein] -> Acetyl-ACP + CO2 | cytosol | 4.1.1.87 | fabB [EcE24377A_2618] | -
3-hydroxyacyl-CoA dehydrogenase (3-oxooctadecanoyl-CoA), peroxisomal | 3-Oxooctadecanoyl-CoA + H+ + NADH <-> (S)-3-Hydroxyoctadecanoyl-CoA + NAD+ | cytosol | 1.1.1.35 | fadB [EcE24377A_4365] or fadJ [EcE24377A_2637] | -
3-hydroxyacyl-CoA dehydrogenase (3-oxooctadecanoyl-CoA) | (S)-3-Hydroxyoctadecanoyl-CoA + NAD+ -> 3-Oxooctadecanoyl-CoA + H+ + NADH | cytosol | 1.1.1.35 | fadB [EcE24377A_4365] or fadJ [EcE24377A_2637] | -

Subsystem: Membrane Lipid Metabolism